KCNJ15: pathway-derived functional interactions
Reactome functional interaction network. Organism: Homo sapiens.

- KCNJ15 is acted on by [catalysis, same complex, shared input] GABBR1, GABBR2.
- KCNJ15 is functionally linked, without direction, to [same complex, shared input] GNB1, GNG2.
- KCNJ15 is functionally linked, without direction, to [same complex] KCNJ16.